dual 3',5'-cyclic-AMP and -GMP phosphodiesterase 11
KEGG ortholog K13298
Symbol: PDE11
EC: 3.1.4.17, 3.1.4.35

## Reactions catalysed
  3',5'-Cyclic AMP + H2O <=> AMP (R00191)
  3',5'-Cyclic GMP + H2O <=> GMP (R01234)

## Pathways
  Purine metabolism (map00230)
  Metabolic pathways (map01100)
  Cushing syndrome (map04934)
  Morphine addiction (map05032)

## Diseases
  Pigmented micronodular adrenocortical disease (H00260)
  Cushing syndrome (H01431)
  Bilateral macronodular adrenal hyperplasia (H02049)

## Functional classification
  Enzymes > 3. Hydrolases > 3.1  Acting on ester bonds > 3.1.4  Phosphoric-diester hydrolases > 3.1.4.17  3',5'-cyclic-nucleotide phosphodiesterase
  Enzymes > 3. Hydrolases > 3.1  Acting on ester bonds > 3.1.4  Phosphoric-diester hydrolases > 3.1.4.35  3',5'-cyclic-GMP phosphodiesterase

## Genes in model organisms
  Homo sapiens (human): PDE11A
  Mus musculus (house mouse): Pde11a
  Drosophila melanogaster (fruit fly): Pde11
  Rattus norvegicus (rat): Pde11a
  Danio rerio (zebrafish): pde11a, pde11al

## Cross-references
  GO: 0004114 0004118 0047555

## References
  Omori K and Kotera J. Overview of PDEs and their regulation. Circ Res 100:309-27 (2007) doi:10.1161/01.RES.0000256354.95791.f1
  Fawcett L et al. Molecular cloning and characterization of a distinct human phosphodiesterase gene family: PDE11A. Proc Natl Acad Sci U S A 97:3702-7 (2000) doi:10.1073/pnas.050585197
